CARNS1 (carnosine synthase 1)
Signalling relations curated in SPIKE. Organism: Homo sapiens.

- Interacts with: TRIP12 (Y2H) [PMID 12421765]